Type: synthetic organic

Targets:
- H1 receptor [HRH1] (antagonist; pKi 7.2; human; PMID 12593665)
- M1 receptor [CHRM1] (antagonist; pKi 6.7; human; PMID 12593665)
- M2 receptor [CHRM2] (antagonist; pKi 7.5; human; PMID 12593665)
- M3 receptor [CHRM3] (antagonist; pKi 6.9; human; PMID 12593665)
- M4 receptor [CHRM4] (antagonist; pKi 6.5; human; PMID 12593665)
- M5 receptor [CHRM5] (antagonist; pKi 6.1; human; PMID 12593665)

Ligand: (S)-dimetindene